Oligoribonucleotides
Homo sapiens, Comparative Toxicogenomics Database, MeSH D009843

Oligoribonucleotides results in increased secretion of protein:
- CXCL10, CXCL9, IL10, IL1B, IL6, TNF (PMID 27385120)

Oligoribonucleotides results in increased expression of protein:
- CD80, CD86 (PMID 27385120)

Oligoribonucleotides results in increased activity of protein:
- TLR7, TLR8 (PMID 27385120)

Oligoribonucleotides results in increased expression of mRNA:
- MIR182 (PMID 34560092)

Interactions in context:
- [Oligoribonucleotides results in increased expression of MIR182 mRNA] which results in increased expression of BAX mRNA (PMID 34560092)
- [Oligoribonucleotides results in increased expression of MIR182 mRNA] which results in increased expression of BAX protein (PMID 34560092)
- [Oligoribonucleotides results in increased expression of MIR182 mRNA] which results in decreased expression of BCL2 mRNA (PMID 34560092)
- [Oligoribonucleotides results in increased expression of MIR182 mRNA] which results in decreased expression of BCL2 protein (PMID 34560092)
- [Oligoribonucleotides results in increased expression of MIR182 mRNA] which results in increased expression of CASP3 mRNA (PMID 34560092)
- [Oligoribonucleotides results in increased expression of MIR182 mRNA] which results in increased expression of CASP3 protein (PMID 34560092)
- [Oligoribonucleotides results in increased expression of MIR182 mRNA] which results in increased expression of CASP3 protein modified form (PMID 34560092)
- [Oligoribonucleotides results in increased expression of MIR182 mRNA] which results in increased expression of CYCS mRNA (PMID 34560092)
- [Oligoribonucleotides results in increased expression of MIR182 mRNA] promotes the reaction [MIR182 mRNA binds to PLD1 3' UTR] (PMID 34560092)
- [Oligoribonucleotides results in increased expression of MIR182 mRNA] promotes the reaction [[MIR182 mRNA binds to PLD1 3' UTR] which results in increased expression of PLD1 mRNA] (PMID 34560092)
- [Oligoribonucleotides results in increased expression of MIR182 mRNA] which results in decreased expression of PLD1 mRNA (PMID 34560092)
- [Oligoribonucleotides results in increased expression of MIR182 mRNA] which results in decreased expression of PLD1 protein (PMID 34560092)
- Phosphorothioate Oligonucleotides inhibits the reaction [Oligoribonucleotides results in increased secretion of TLR8 protein] (PMID 27385120)

Effects on cell and tissue processes:
- [Oligoribonucleotides results in increased expression of MIR182 mRNA] which results in increased negative regulation of mitochondrial membrane potential, in Fetus, Neuroglia, Cell Line, Transformed (PMID 34560092)
- Val-Pro-Met-Leu-Lys inhibits the reaction [[Oligoribonucleotides results in increased expression of MIR182 mRNA] which results in increased negative regulation of mitochondrial membrane potential], in Fetus, Neuroglia, Cell Line, Transformed (PMID 34560092)
- Oligoribonucleotides results in increased positive regulation of interferon-alpha production, in Dendritic Cells (PMID 27385120)
- Oligoribonucleotides results in increased positive regulation of interferon-beta production, in Dendritic Cells (PMID 27385120)
- [Oligoribonucleotides results in increased expression of MIR182 mRNA] which results in increased positive regulation of intrinsic apoptotic signaling pathway, in Fetus, Neuroglia, Cell Line, Transformed (PMID 34560092)
- [Oligoribonucleotides results in increased activity of TLR7 protein] which results in increased positive regulation of NF-kappaB transcription factor activity, in HEK293 Cells (PMID 27385120)
- [Oligoribonucleotides results in increased activity of TLR8 protein] which results in increased positive regulation of NF-kappaB transcription factor activity, in HEK293 Cells (PMID 27385120)
- [Oligoribonucleotides results in increased expression of MIR182 mRNA] which results in increased positive regulation of release of cytochrome c from mitochondria, in Fetus, Neuroglia, Cell Line, Transformed (PMID 34560092)
- Oligoribonucleotides results in increased positive regulation of type I interferon-mediated signaling pathway, in Dendritic Cells (PMID 27385120)
- Oligoribonucleotides results in increased positive regulation of type I interferon-mediated signaling pathway, in Monocytes (PMID 27385120)
- [Oligoribonucleotides results in increased positive regulation of type I interferon-mediated signaling pathway] which results in decreased positive stranded viral RNA replication, in Dendritic Cells (PMID 27385120)
- [Oligoribonucleotides results in increased positive regulation of type I interferon-mediated signaling pathway] which results in decreased positive stranded viral RNA replication, in Monocytes (PMID 27385120)
